Organism: Mus musculus

Ligands in cell-cell communication lists:
- Agt (Angiotensinogen): listed by NicheNet v1; predicted
- Avp (Vasopressin-neurophysin 2-copeptin): listed by NicheNet v1; predicted
- Cck (Cholecystokinin): listed by NicheNet v1; predicted
- Dbh+Slc18a1: listed by CellChatDB v2; Noradrenaline signalling; non-protein signaling
- Dbh+Slc18a2: listed by CellChatDB v2; Noradrenaline signalling; non-protein signaling
- Dbh+Slc6a2: listed by CellChatDB v2; Noradrenaline signalling; non-protein signaling
- Edn1 (Endothelin-1): listed by NicheNet v1; predicted
- Edn2 (Endothelin-2): listed by NicheNet v1; predicted
- Edn3 (Endothelin-3): listed by NicheNet v1; predicted
- Epi (made or released through Th+Ddc+Dbh+Pnmt+Slc18a1+Slc18a2): listed by NeuronChatDB; Neurotransmitter
- Epinephrine: listed by MEBOCOST; metabolite receptor
- F2 (Prothrombin): listed by NicheNet v1; predicted
- Gast (Gastrin): listed by NicheNet v1; predicted
- Gcg (Pro-glucagon): listed by NicheNet v1; predicted
- Ghrl (Appetite-regulating hormone): listed by NicheNet v1; predicted
- Gnrh1 (Progonadoliberin-1): listed by NicheNet v1; predicted
- Grp (Gastrin-releasing peptide): listed by NicheNet v1; predicted
- Hcrt (Hypocretin neuropeptide precursor): listed by NicheNet v1; predicted
- NE (made or released through Th+Ddc+Dbh+Slc18a1+Slc18a2): listed by NeuronChatDB; Neurotransmitter
- Nmb (Neuromedin-B): listed by NicheNet v1; predicted
- Norepinephrine: listed by MEBOCOST; metabolite receptor
- Npff (Pro-FMRFamide-related neuropeptide FF): listed by NicheNet v1; predicted
- Nts (Neurotensin/neuromedin N): listed by NicheNet v1; predicted
- Oxt (Oxytocin-neurophysin 1): listed by NicheNet v1; predicted
- Pmch (Pro-MCH): listed by NicheNet v1; predicted
- Pnmt+Slc18a1: listed by CellChatDB v2; Adrenaline signalling; non-protein signaling
- Pnmt+Slc18a2: listed by CellChatDB v2; Adrenaline signalling; non-protein signaling
- Prok1 (Prokineticin-1): listed by NicheNet v1; predicted
- Qrfp (Orexigenic neuropeptide QRFP): listed by NicheNet v1; predicted
- Saa1 (Serum amyloid A-1 protein): listed by NicheNet v1; predicted
- Trh (Pro-thyrotropin-releasing hormone): listed by NicheNet v1; predicted
- Uts2 (Urotensin-2): listed by NicheNet v1; predicted
- Uts2b (Urotensin-2B): listed by NicheNet v1; predicted
- Xcl1 (Lymphotactin): listed by NicheNet v1; predicted

Receptor: Adra1d
Protein name: Alpha-1D adrenergic receptor